sodium arsenite (part 54 of 66)
Homo sapiens, Comparative Toxicogenomics Database, MeSH C017947

- protocatechualdehyde inhibits the reaction [[sodium arsenite results in decreased cytochrome-b5 reductase activity, acting on NADH] which results in increased negative regulation of NAD(P)H oxidase activity], in Erythrocytes (PMID 29732668)
- sodium arsenite results in decreased cytochrome-b5 reductase activity, acting on NADH, in Erythrocytes (PMID 29732668)
- [sodium arsenite results in decreased cytochrome-b5 reductase activity, acting on NADH] which results in increased negative regulation of NAD(P)H oxidase activity, in Erythrocytes (PMID 29732668)
- sodium arsenite affects cytosine metabolic process, in Hep G2 Cells (PMID 38734222)
- [sodium arsenite affects cytosine metabolic process] which results in decreased abundance of CDP ethanolamine, in Hep G2 Cells (PMID 38734222)
- [sodium arsenite affects cytosine metabolic process] which results in increased abundance of Cytosine, in Hep G2 Cells (PMID 38734222)
- sodium arsenite affects daunorubicin metabolic process, in Hep G2 Cells (PMID 38734222)
- [sodium arsenite affects daunorubicin metabolic process] which results in decreased abundance of Daunorubicin, in Hep G2 Cells (PMID 38734222)
- [sodium arsenite results in increased abundance of Arsenic] inhibits the reaction [Tetradecanoylphorbol Acetate results in increased defense response to bacterium], in Neutrophils (PMID 33063558)
- ATM protein affects the reaction [[sodium arsenite results in increased detection of oxidative stress] which results in increased abundance of Reactive Oxygen Species], in Fibroblasts, Cell Line (PMID 38096740)
- ATM protein mutant form promotes the reaction [[sodium arsenite results in increased detection of oxidative stress] which results in increased abundance of Reactive Oxygen Species], in Fibroblasts, Cell Line (PMID 38096740)
- ATM protein mutant form promotes the reaction [[sodium arsenite results in increased detection of oxidative stress] which results in increased abundance of Reactive Oxygen Species], in Fibroblasts, Cell Line, Mitochondria (PMID 38096740)
- [ATM protein mutant form results in increased susceptibility to sodium arsenite] which results in increased detection of oxidative stress, in Fibroblasts, Cell Line (PMID 38096740)
- [[ATM protein mutant form results in increased susceptibility to sodium arsenite] which results in increased detection of oxidative stress] which results in increased abundance of Reactive Oxygen Species, in Fibroblasts, Cell Line, Mitochondria (PMID 38096740)
- DDX1 protein affects the reaction [[sodium arsenite results in increased detection of oxidative stress] which results in increased abundance of Reactive Oxygen Species], in Fibroblasts, Cell Line (PMID 38096740)
- [DDX1 protein results in increased susceptibility to sodium arsenite] which results in increased detection of oxidative stress, in Fibroblasts, Cell Line (PMID 38096740)
- [[DDX1 protein results in increased susceptibility to sodium arsenite] which results in increased detection of oxidative stress] which results in increased abundance of Reactive Oxygen Species, in Fibroblasts, Cell Line (PMID 38096740)
- [[DDX1 protein results in increased susceptibility to sodium arsenite] which results in increased detection of oxidative stress] which results in increased abundance of Reactive Oxygen Species, in Fibroblasts, Cell Line, Mitochondria (PMID 38096740)
- sodium arsenite results in increased detection of oxidative stress, in Neurons, Cell Line, Tumor (PMID 39536963)
- sodium arsenite results in increased detection of oxidative stress, in Human Umbilical Vein Endothelial Cells, Cell Line (PMID 38678786)
- sodium arsenite results in increased detection of oxidative stress, in Fibroblasts, Cell Line (PMID 38096740)
- sodium arsenite results in increased detection of oxidative stress, in Fibroblasts, Cell Line, Mitochondria (PMID 38096740)
- [sodium arsenite results in increased detection of oxidative stress] which results in increased abundance of Reactive Oxygen Species, in Human Umbilical Vein Endothelial Cells, Cell Line (PMID 38678786)
- [sodium arsenite results in increased detection of oxidative stress] which results in increased abundance of Reactive Oxygen Species, in Fibroblasts, Cell Line (PMID 38096740)
- [sodium arsenite results in increased detection of oxidative stress] which results in increased abundance of Reactive Oxygen Species, in Fibroblasts, Cell Line, Mitochondria (PMID 38096740)
- sodium arsenite results in increased dGMP biosynthetic process, in Keratinocytes, Cell Line (PMID 29207610)
- Ascorbic Acid inhibits the reaction [sodium arsenite results in increased DNA catabolic process, endonucleolytic], in U937 Cells (PMID 28703385)
- CAT protein inhibits the reaction [sodium arsenite results in increased DNA catabolic process, endonucleolytic], in U937 Cells (PMID 28703385)
- Cyclosporine inhibits the reaction [sodium arsenite results in increased DNA catabolic process, endonucleolytic], in U937 Cells (PMID 28703385)
- Cyclosporine inhibits the reaction [sodium arsenite results in increased DNA catabolic process, endonucleolytic], in MCF-7 Cells (PMID 28703385)
- Cyclosporine inhibits the reaction [sodium arsenite results in increased DNA catabolic process, endonucleolytic], in Keratinocytes, Cell Line (PMID 28703385)
- [[[Ethidium results in increased negative regulation of mitochondrial DNA replication] which results in increased negative regulation of oxidative phosphorylation] which results in decreased chemical synthesis of Reactive Oxygen Species] inhibits the reaction [sodium arsenite results in increased DNA catabolic process, endonucleolytic], in U937 Cells (PMID 28703385)
- HNRNPA2B1 protein affects the reaction [sodium arsenite affects DNA catabolic process, endonucleolytic], in HaCaT Cells (PMID 37061066)
- METTL3 protein affects the reaction [sodium arsenite affects DNA catabolic process, endonucleolytic], in HaCaT Cells (PMID 37061066)
- Rotenone inhibits the reaction [sodium arsenite results in increased DNA catabolic process, endonucleolytic], in U937 Cells (PMID 28703385)
- sodium arsenite affects DNA catabolic process, endonucleolytic, in HaCaT Cells (PMID 37061066)
- [sodium arsenite results in increased abundance of Arsenic] which results in increased DNA catabolic process, endonucleolytic, in HaCaT Cells (PMID 35513056)
- [sodium arsenite results in increased abundance of Arsenic] which results in increased DNA catabolic process, endonucleolytic, in Foreskin, Keratinocytes, Cell Line, Transformed (PMID 35513056)
- sodium arsenite results in increased DNA catabolic process, endonucleolytic, in U937 Cells (PMID 28703385)
- sodium arsenite results in increased DNA catabolic process, endonucleolytic, in MCF-7 Cells (PMID 28703385)
- sodium arsenite results in increased DNA catabolic process, endonucleolytic, in Keratinocytes, Cell Line (PMID 28703385)
- sodium arsenite results in increased DNA catabolic process, endonucleolytic, in Keratinocytes, Cells, Cultured (PMID 36087615)
- sodium arsenite affects DNA hypermethylation, in Leukocytes, Mononuclear, Cell Line (PMID 22551203)
- Acetylcysteine inhibits the reaction [sodium arsenite results in increased DNA hypomethylation], in THP-1 Cells, Macrophages (PMID 31150806)
- sodium arsenite affects DNA hypomethylation, in Leukocytes, Mononuclear, Cell Line (PMID 22551203)
- sodium arsenite results in increased DNA hypomethylation, in THP-1 Cells, Macrophages (PMID 31150806)
- sodium arsenite results in increased DNA hypomethylation, in Keratinocytes, Cell Line (PMID 26581878)
- sodium arsenite affects DNA methylation, in Lung, Cell Line, Tumor (PMID 25199682)
- sodium arsenite deficiency inhibits the reaction [sodium arsenite results in increased DNA methylation on cytosine], in HeLa Cells (PMID 28336213)
- sodium arsenite results in increased DNA methylation on cytosine, in HeLa Cells (PMID 28336213)
- [Estradiol co-treated with [sodium arsenite results in increased abundance of Arsenic]] affects DNA methylation on cytosine within a CG sequence, in Prostate, Epithelial Cells, Cell Line, Transformed (PMID 35747940)
- [[Estradiol co-treated with [sodium arsenite results in increased abundance of Arsenic]] affects DNA methylation on cytosine within a CG sequence] which results in increased methylation of MBD4 promoter, in Prostate, Epithelial Cells, Cell Line, Transformed (PMID 35747940)
- [sodium arsenite results in increased abundance of Arsenic] which affects DNA methylation on cytosine within a CG sequence, in Prostate, Epithelial Cells, Cell Line, Transformed (PMID 35747940)
- [[sodium arsenite results in increased abundance of Arsenic] which affects DNA methylation on cytosine within a CG sequence] which results in increased methylation of MBD4 promoter, in Prostate, Epithelial Cells, Cell Line, Transformed (PMID 35747940)
- [2,2',4,4'-tetrabromodiphenyl ether co-treated with [sodium arsenite results in increased abundance of Arsenic]] results in increased DNA modification, in Liver, Cell Line, Transformed (PMID 39922519)
- [[2,2',4,4'-tetrabromodiphenyl ether co-treated with [sodium arsenite results in increased abundance of Arsenic]] results in increased DNA modification] which results in increased abundance of 8-Hydroxy-2'-Deoxyguanosine, in Liver, Cell Line, Transformed (PMID 39922519)
- [[2,2',4,4'-tetrabromodiphenyl ether co-treated with [sodium arsenite results in increased abundance of Arsenic]] results in increased DNA modification] which results in increased abundance of 8-nitroguanine, in Liver, Cell Line, Transformed (PMID 39922519)
- 2,2',4,4'-tetrabromodiphenyl ether promotes the reaction [[[sodium arsenite results in increased abundance of Arsenic] which results in increased DNA modification] which results in increased abundance of pyrimido(1,2-a)purin-10(3H)-one], in Liver, Cell Line, Transformed (PMID 39922519)
- [sodium arsenite results in increased abundance of Arsenic] promotes the reaction [[2,2',4,4'-tetrabromodiphenyl ether results in increased DNA modification] which results in increased abundance of pyrimido(1,2-a)purin-10(3H)-one], in Liver, Cell Line, Transformed (PMID 39922519)
- [sodium arsenite results in increased abundance of Arsenic] which results in increased DNA modification, in Liver, Cell Line, Transformed (PMID 39922519)
- [[sodium arsenite results in increased abundance of Arsenic] which results in increased DNA modification] which results in increased abundance of pyrimido(1,2-a)purin-10(3H)-one, in Liver, Cell Line, Transformed (PMID 39922519)
- sodium arsenite results in increased DNA modification, in Bronchi, Epithelial Cells, Cell Line, Transformed (PMID 29175454)
- [sodium arsenite results in increased DNA modification] which affects the hydroxylation of 5-Methylcytosine, in Bronchi, Epithelial Cells, Cell Line, Transformed (PMID 29175454)
- [[sodium arsenite results in increased DNA modification] which affects the hydroxylation of 5-Methylcytosine] which affects the metabolism of ACTN1 gene, in Bronchi, Epithelial Cells, Cell Line, Transformed (PMID 29175454)
- [[sodium arsenite results in increased DNA modification] which affects the hydroxylation of 5-Methylcytosine] which affects the metabolism of ACTN4 gene, in Bronchi, Epithelial Cells, Cell Line, Transformed (PMID 29175454)
- [[sodium arsenite results in increased DNA modification] which affects the hydroxylation of 5-Methylcytosine] which affects the metabolism of ADCY3 gene, in Bronchi, Epithelial Cells, Cell Line, Transformed (PMID 29175454)
- [[sodium arsenite results in increased DNA modification] which affects the hydroxylation of 5-Methylcytosine] which affects the metabolism of ADCY7 gene, in Bronchi, Epithelial Cells, Cell Line, Transformed (PMID 29175454)
- [[sodium arsenite results in increased DNA modification] which affects the hydroxylation of 5-Methylcytosine] which affects the metabolism of ADCY9 gene, in Bronchi, Epithelial Cells, Cell Line, Transformed (PMID 29175454)
- [[sodium arsenite results in increased DNA modification] which affects the hydroxylation of 5-Methylcytosine] which affects the metabolism of AKT2 gene, in Bronchi, Epithelial Cells, Cell Line, Transformed (PMID 29175454)
- [[sodium arsenite results in increased DNA modification] which affects the hydroxylation of 5-Methylcytosine] which affects the metabolism of ARHGAP35 gene, in Bronchi, Epithelial Cells, Cell Line, Transformed (PMID 29175454)
- [[sodium arsenite results in increased DNA modification] which affects the hydroxylation of 5-Methylcytosine] which affects the metabolism of ARHGAP5 gene, in Bronchi, Epithelial Cells, Cell Line, Transformed (PMID 29175454)
- [[sodium arsenite results in increased DNA modification] which affects the hydroxylation of 5-Methylcytosine] which affects the metabolism of BAIAP2 gene, in Bronchi, Epithelial Cells, Cell Line, Transformed (PMID 29175454)
- [[sodium arsenite results in increased DNA modification] which affects the hydroxylation of 5-Methylcytosine] which affects the metabolism of CASK gene, in Bronchi, Epithelial Cells, Cell Line, Transformed (PMID 29175454)
- [[sodium arsenite results in increased DNA modification] which affects the hydroxylation of 5-Methylcytosine] which affects the metabolism of COL1A1 gene, in Bronchi, Epithelial Cells, Cell Line, Transformed (PMID 29175454)
- [[sodium arsenite results in increased DNA modification] which affects the hydroxylation of 5-Methylcytosine] which affects the metabolism of COL4A1 gene, in Bronchi, Epithelial Cells, Cell Line, Transformed (PMID 29175454)
- [[sodium arsenite results in increased DNA modification] which affects the hydroxylation of 5-Methylcytosine] which affects the metabolism of COL4A2 gene, in Bronchi, Epithelial Cells, Cell Line, Transformed (PMID 29175454)
- [[sodium arsenite results in increased DNA modification] which affects the hydroxylation of 5-Methylcytosine] which affects the metabolism of COL6A1 gene, in Bronchi, Epithelial Cells, Cell Line, Transformed (PMID 29175454)
- [[sodium arsenite results in increased DNA modification] which affects the hydroxylation of 5-Methylcytosine] which affects the metabolism of CREBBP gene, in Bronchi, Epithelial Cells, Cell Line, Transformed (PMID 29175454)
- [[sodium arsenite results in increased DNA modification] which affects the hydroxylation of 5-Methylcytosine] which affects the metabolism of CSNK1D gene, in Bronchi, Epithelial Cells, Cell Line, Transformed (PMID 29175454)
- [[sodium arsenite results in increased DNA modification] which affects the hydroxylation of 5-Methylcytosine] which affects the metabolism of CTNND1 gene, in Bronchi, Epithelial Cells, Cell Line, Transformed (PMID 29175454)
- [[sodium arsenite results in increased DNA modification] which affects the hydroxylation of 5-Methylcytosine] which affects the metabolism of DOCK1 gene, in Bronchi, Epithelial Cells, Cell Line, Transformed (PMID 29175454)
- [[sodium arsenite results in increased DNA modification] which affects the hydroxylation of 5-Methylcytosine] which affects the metabolism of EGFR gene, in Bronchi, Epithelial Cells, Cell Line, Transformed (PMID 29175454)
- [[sodium arsenite results in increased DNA modification] which affects the hydroxylation of 5-Methylcytosine] which affects the metabolism of FARP2 gene, in Bronchi, Epithelial Cells, Cell Line, Transformed (PMID 29175454)
- [[sodium arsenite results in increased DNA modification] which affects the hydroxylation of 5-Methylcytosine] which affects the metabolism of FGFR1 gene, in Bronchi, Epithelial Cells, Cell Line, Transformed (PMID 29175454)
- [[sodium arsenite results in increased DNA modification] which affects the hydroxylation of 5-Methylcytosine] which affects the metabolism of FLNA gene, in Bronchi, Epithelial Cells, Cell Line, Transformed (PMID 29175454)
- [[sodium arsenite results in increased DNA modification] which affects the hydroxylation of 5-Methylcytosine] which affects the metabolism of FLNB gene, in Bronchi, Epithelial Cells, Cell Line, Transformed (PMID 29175454)
- [[sodium arsenite results in increased DNA modification] which affects the hydroxylation of 5-Methylcytosine] which affects the metabolism of FLNC gene, in Bronchi, Epithelial Cells, Cell Line, Transformed (PMID 29175454)
- [[sodium arsenite results in increased DNA modification] which affects the hydroxylation of 5-Methylcytosine] which affects the metabolism of GNA11 gene, in Bronchi, Epithelial Cells, Cell Line, Transformed (PMID 29175454)
- [[sodium arsenite results in increased DNA modification] which affects the hydroxylation of 5-Methylcytosine] which affects the metabolism of GNAQ gene, in Bronchi, Epithelial Cells, Cell Line, Transformed (PMID 29175454)
- [[sodium arsenite results in increased DNA modification] which affects the hydroxylation of 5-Methylcytosine] which affects the metabolism of IGF1R gene, in Bronchi, Epithelial Cells, Cell Line, Transformed (PMID 29175454)
- [[sodium arsenite results in increased DNA modification] which affects the hydroxylation of 5-Methylcytosine] which affects the metabolism of ITGA3 gene, in Bronchi, Epithelial Cells, Cell Line, Transformed (PMID 29175454)
- [[sodium arsenite results in increased DNA modification] which affects the hydroxylation of 5-Methylcytosine] which affects the metabolism of ITGAV gene, in Bronchi, Epithelial Cells, Cell Line, Transformed (PMID 29175454)
- [[sodium arsenite results in increased DNA modification] which affects the hydroxylation of 5-Methylcytosine] which affects the metabolism of ITGB3 gene, in Bronchi, Epithelial Cells, Cell Line, Transformed (PMID 29175454)
- [[sodium arsenite results in increased DNA modification] which affects the hydroxylation of 5-Methylcytosine] which affects the metabolism of ITGB5 gene, in Bronchi, Epithelial Cells, Cell Line, Transformed (PMID 29175454)
- [[sodium arsenite results in increased DNA modification] which affects the hydroxylation of 5-Methylcytosine] which affects the metabolism of ITPR1 gene, in Bronchi, Epithelial Cells, Cell Line, Transformed (PMID 29175454)
- [[sodium arsenite results in increased DNA modification] which affects the hydroxylation of 5-Methylcytosine] which affects the metabolism of ITPR2 gene, in Bronchi, Epithelial Cells, Cell Line, Transformed (PMID 29175454)
- [[sodium arsenite results in increased DNA modification] which affects the hydroxylation of 5-Methylcytosine] which affects the metabolism of ITPR3 gene, in Bronchi, Epithelial Cells, Cell Line, Transformed (PMID 29175454)
- [[sodium arsenite results in increased DNA modification] which affects the hydroxylation of 5-Methylcytosine] which affects the metabolism of LAMB2 gene, in Bronchi, Epithelial Cells, Cell Line, Transformed (PMID 29175454)
- [[sodium arsenite results in increased DNA modification] which affects the hydroxylation of 5-Methylcytosine] which affects the metabolism of LAMB3 gene, in Bronchi, Epithelial Cells, Cell Line, Transformed (PMID 29175454)
- [[sodium arsenite results in increased DNA modification] which affects the hydroxylation of 5-Methylcytosine] which affects the metabolism of LAMC1 gene, in Bronchi, Epithelial Cells, Cell Line, Transformed (PMID 29175454)
- [[sodium arsenite results in increased DNA modification] which affects the hydroxylation of 5-Methylcytosine] which affects the metabolism of MAP2K2 gene, in Bronchi, Epithelial Cells, Cell Line, Transformed (PMID 29175454)
- [[sodium arsenite results in increased DNA modification] which affects the hydroxylation of 5-Methylcytosine] which affects the metabolism of PAK4 gene, in Bronchi, Epithelial Cells, Cell Line, Transformed (PMID 29175454)
- [[sodium arsenite results in increased DNA modification] which affects the hydroxylation of 5-Methylcytosine] which affects the metabolism of PDGFRB gene, in Bronchi, Epithelial Cells, Cell Line, Transformed (PMID 29175454)
- [[sodium arsenite results in increased DNA modification] which affects the hydroxylation of 5-Methylcytosine] which affects the metabolism of PDPK1 gene, in Bronchi, Epithelial Cells, Cell Line, Transformed (PMID 29175454)
- [[sodium arsenite results in increased DNA modification] which affects the hydroxylation of 5-Methylcytosine] which affects the metabolism of PIK3CD gene, in Bronchi, Epithelial Cells, Cell Line, Transformed (PMID 29175454)
- [[sodium arsenite results in increased DNA modification] which affects the hydroxylation of 5-Methylcytosine] which affects the metabolism of PIK3R3 gene, in Bronchi, Epithelial Cells, Cell Line, Transformed (PMID 29175454)
- [[sodium arsenite results in increased DNA modification] which affects the hydroxylation of 5-Methylcytosine] which affects the metabolism of PIP5K1C gene, in Bronchi, Epithelial Cells, Cell Line, Transformed (PMID 29175454)
- [[sodium arsenite results in increased DNA modification] which affects the hydroxylation of 5-Methylcytosine] which affects the metabolism of PLCB3 gene, in Bronchi, Epithelial Cells, Cell Line, Transformed (PMID 29175454)
- [[sodium arsenite results in increased DNA modification] which affects the hydroxylation of 5-Methylcytosine] which affects the metabolism of PRKCA gene, in Bronchi, Epithelial Cells, Cell Line, Transformed (PMID 29175454)
- [[sodium arsenite results in increased DNA modification] which affects the hydroxylation of 5-Methylcytosine] which affects the metabolism of PTK2 gene, in Bronchi, Epithelial Cells, Cell Line, Transformed (PMID 29175454)
- [[sodium arsenite results in increased DNA modification] which affects the hydroxylation of 5-Methylcytosine] which affects the metabolism of PTPN1 gene, in Bronchi, Epithelial Cells, Cell Line, Transformed (PMID 29175454)
- [[sodium arsenite results in increased DNA modification] which affects the hydroxylation of 5-Methylcytosine] which affects the metabolism of PTPRF gene, in Bronchi, Epithelial Cells, Cell Line, Transformed (PMID 29175454)
- [[sodium arsenite results in increased DNA modification] which affects the hydroxylation of 5-Methylcytosine] which affects the metabolism of PXN gene, in Bronchi, Epithelial Cells, Cell Line, Transformed (PMID 29175454)
- [[sodium arsenite results in increased DNA modification] which affects the hydroxylation of 5-Methylcytosine] which affects the metabolism of RAF1 gene, in Bronchi, Epithelial Cells, Cell Line, Transformed (PMID 29175454)
- [[sodium arsenite results in increased DNA modification] which affects the hydroxylation of 5-Methylcytosine] which affects the metabolism of SOS2 gene, in Bronchi, Epithelial Cells, Cell Line, Transformed (PMID 29175454)
- [[sodium arsenite results in increased DNA modification] which affects the hydroxylation of 5-Methylcytosine] which affects the metabolism of SRC gene, in Bronchi, Epithelial Cells, Cell Line, Transformed (PMID 29175454)
- [[sodium arsenite results in increased DNA modification] which affects the hydroxylation of 5-Methylcytosine] which affects the metabolism of THBS2 gene, in Bronchi, Epithelial Cells, Cell Line, Transformed (PMID 29175454)
- [[sodium arsenite results in increased DNA modification] which affects the hydroxylation of 5-Methylcytosine] which affects the metabolism of TLN2 gene, in Bronchi, Epithelial Cells, Cell Line, Transformed (PMID 29175454)
- [[sodium arsenite results in increased DNA modification] which affects the hydroxylation of 5-Methylcytosine] which affects the metabolism of TNC gene, in Bronchi, Epithelial Cells, Cell Line, Transformed (PMID 29175454)
- [[sodium arsenite results in increased DNA modification] which affects the hydroxylation of 5-Methylcytosine] which affects the metabolism of VASP gene, in Bronchi, Epithelial Cells, Cell Line, Transformed (PMID 29175454)
- [[sodium arsenite results in increased DNA modification] which affects the hydroxylation of 5-Methylcytosine] which affects the metabolism of VAV2 gene, in Bronchi, Epithelial Cells, Cell Line, Transformed (PMID 29175454)
- [[sodium arsenite results in increased DNA modification] which affects the hydroxylation of 5-Methylcytosine] which affects the metabolism of VCL gene, in Bronchi, Epithelial Cells, Cell Line, Transformed (PMID 29175454)
- [[sodium arsenite results in increased DNA modification] which affects the hydroxylation of 5-Methylcytosine] which affects the metabolism of WASF3 gene, in Bronchi, Epithelial Cells, Cell Line, Transformed (PMID 29175454)
- [sodium arsenite results in increased DNA modification] which results in decreased hydroxylation of 5-Methylcytosine, in Bronchi, Epithelial Cells, Cell Line, Transformed (PMID 29175454)
- [[sodium arsenite results in increased DNA modification] which results in decreased hydroxylation of 5-Methylcytosine] which results in decreased expression of ADAR mRNA, in Bronchi, Epithelial Cells, Cell Line, Transformed (PMID 29175454)
- [[sodium arsenite results in increased DNA modification] which results in decreased hydroxylation of 5-Methylcytosine] which results in decreased expression of DNMT3B mRNA, in Bronchi, Epithelial Cells, Cell Line, Transformed (PMID 29175454)
- [[sodium arsenite results in increased DNA modification] which results in decreased hydroxylation of 5-Methylcytosine] which results in decreased expression of ETS2 mRNA, in Bronchi, Epithelial Cells, Cell Line, Transformed (PMID 29175454)
- [[sodium arsenite results in increased DNA modification] which results in decreased hydroxylation of 5-Methylcytosine] which results in decreased expression of GNAI2 mRNA, in Bronchi, Epithelial Cells, Cell Line, Transformed (PMID 29175454)
- [[sodium arsenite results in increased DNA modification] which results in decreased hydroxylation of 5-Methylcytosine] which results in decreased expression of OLFM1 mRNA, in Bronchi, Epithelial Cells, Cell Line, Transformed (PMID 29175454)
- [[sodium arsenite results in increased DNA modification] which results in decreased hydroxylation of 5-Methylcytosine] which results in decreased expression of PRKACA mRNA, in Bronchi, Epithelial Cells, Cell Line, Transformed (PMID 29175454)
- [[sodium arsenite results in increased DNA modification] which results in decreased hydroxylation of 5-Methylcytosine] which results in decreased expression of PTPN1 mRNA, in Bronchi, Epithelial Cells, Cell Line, Transformed (PMID 29175454)
- [[sodium arsenite results in increased DNA modification] which results in decreased hydroxylation of 5-Methylcytosine] which results in decreased expression of TUBB mRNA, in Bronchi, Epithelial Cells, Cell Line, Transformed (PMID 29175454)
- [[sodium arsenite results in increased DNA modification] which results in decreased hydroxylation of 5-Methylcytosine] which results in decreased metabolism of ADAR promoter, in Bronchi, Epithelial Cells, Cell Line, Transformed (PMID 29175454)
- [[sodium arsenite results in increased DNA modification] which results in decreased hydroxylation of 5-Methylcytosine] which results in decreased metabolism of CDC42 gene, in Bronchi, Epithelial Cells, Cell Line, Transformed (PMID 29175454)
- [[sodium arsenite results in increased DNA modification] which results in decreased hydroxylation of 5-Methylcytosine] which results in decreased metabolism of CLD14 gene, in Bronchi, Epithelial Cells, Cell Line, Transformed (PMID 29175454)
- [[sodium arsenite results in increased DNA modification] which results in decreased hydroxylation of 5-Methylcytosine] which results in decreased metabolism of CRKL gene, in Bronchi, Epithelial Cells, Cell Line, Transformed (PMID 29175454)
- [[sodium arsenite results in increased DNA modification] which results in decreased hydroxylation of 5-Methylcytosine] which results in decreased metabolism of DNMT3B promoter, in Bronchi, Epithelial Cells, Cell Line, Transformed (PMID 29175454)
- [[sodium arsenite results in increased DNA modification] which results in decreased hydroxylation of 5-Methylcytosine] which results in decreased metabolism of ETS2 promoter, in Bronchi, Epithelial Cells, Cell Line, Transformed (PMID 29175454)
- [[sodium arsenite results in increased DNA modification] which results in decreased hydroxylation of 5-Methylcytosine] which results in decreased metabolism of GNAI2 promoter, in Bronchi, Epithelial Cells, Cell Line, Transformed (PMID 29175454)
- [[sodium arsenite results in increased DNA modification] which results in decreased hydroxylation of 5-Methylcytosine] which results in decreased metabolism of GNAS gene, in Bronchi, Epithelial Cells, Cell Line, Transformed (PMID 29175454)
- [[sodium arsenite results in increased DNA modification] which results in decreased hydroxylation of 5-Methylcytosine] which results in decreased metabolism of ITGA5 gene, in Bronchi, Epithelial Cells, Cell Line, Transformed (PMID 29175454)
- [[sodium arsenite results in increased DNA modification] which results in decreased hydroxylation of 5-Methylcytosine] which results in decreased metabolism of LAMB4 gene, in Bronchi, Epithelial Cells, Cell Line, Transformed (PMID 29175454)
- [[sodium arsenite results in increased DNA modification] which results in decreased hydroxylation of 5-Methylcytosine] which results in decreased metabolism of OLFM1 promoter, in Bronchi, Epithelial Cells, Cell Line, Transformed (PMID 29175454)
- [[sodium arsenite results in increased DNA modification] which results in decreased hydroxylation of 5-Methylcytosine] which results in decreased metabolism of PAK6 gene, in Bronchi, Epithelial Cells, Cell Line, Transformed (PMID 29175454)
- [[sodium arsenite results in increased DNA modification] which results in decreased hydroxylation of 5-Methylcytosine] which results in decreased metabolism of PARVA promoter, in Bronchi, Epithelial Cells, Cell Line, Transformed (PMID 29175454)
- [[sodium arsenite results in increased DNA modification] which results in decreased hydroxylation of 5-Methylcytosine] which results in decreased metabolism of PRKACA promoter, in Bronchi, Epithelial Cells, Cell Line, Transformed (PMID 29175454)
